The 14 TMS Uncharacterized Bacterial Protein-18 (UBP18) Family (TC 9.B.271)
============================================================

Transporter Classification Database family. Class 9: Incompletely Characterized Transport Systems; subclass 9.B: Putative transport proteins.

The 14 TMS Uncharacterized Bacterial Protein-18 (UBP18) Family This family consists of many bacterial proteins with about 450 aas and about 14 (13 - 15) TMSs.